TBC1D24: pathway-derived functional interactions
Reactome functional interaction network. Organism: Homo sapiens.

- TBC1D24 acts on [activation] RAB35.